Curated chemical-gene interactions, Comparative Toxicogenomics Database
Organism: Homo sapiens

The compound results in increased expression of mRNA:
- CYP24A1 (PMID 19000766)

Compound: 1alpha,20-dihydroxyvitamin D3 (MeSH C539020)
